(R)-3,3-Dimethylmalate (cpd00796) in ModelSEED biochemistry

formula C6H8O5, charge -2, mass 160.0; SMILES CC(C)(C(=O)[O-])[C@@H](O)C(=O)[O-]; InChIKey KSAIICDEQGEQBK-VKHMYHEASA-L

Synonyms: (3R)-3-hydroxy-2,2-dimethylbutanedioate; (R)-3-hydroxy-2,2-dimethylsuccinate

KEGG C01088; MetaCyc CPD-1088; ChEBI 57424

Formed in:
- H2O + NAD + (R)-4-Dehydropantoate => NADH + 2 H+ + (R)-3,3-Dimethylmalate (rxn02289, EC 1.2.1.33)
Consumed in:
- NAD + (R)-3,3-Dimethylmalate <=> NADH + CO2 + 3-Methyl-2-oxobutanoate (rxn00900, EC 1.1.1.84)